Reaction: 3-hydroxy-L-phenylalanine + (4aS,6R)-4a-hydroxy-L-erythro-5,6,7,8-tetrahydrobiopterin = (6R)-5,6,7,8-tetrahydrobiopterin + O2 + L-phenylalanine
Mass and charge balanced.
Compounds:
- 3-hydroxy-L-phenylalanine (MNXM17330; chebi:78290), C9H11NO3, charge 0, SMILES [NH3+][C@@H](CC1=CC=CC(O)=C1)C(=O)[O-]
- (4aS,6R)-4a-hydroxy-L-erythro-5,6,7,8-tetrahydrobiopterin (MNXM31340; chebi:15642), C9H15N5O4, charge 0, SMILES C[C@H](O)[C@H](O)[C@H]1CNC2=NC(N)=NC(=O)[C@]2(O)N1
- (6R)-5,6,7,8-tetrahydrobiopterin (MNXM725468; chebi:136570), C9H15N5O3, charge 0, SMILES CC(O)C(O)[C@H]1CNC2=C(N1)C(=O)NC(N)=N2
- O2 (MNXM735438; chebi:15379), O2, charge 0, SMILES O=O
- L-phenylalanine (MNXM741664; chebi:58095), C9H11NO2, charge 0, SMILES [NH3+][C@@H](CC1=CC=CC=C1)C(=O)[O-]

The same reaction in each source database:
- MetaCyc: L-phenylalanine + 5,6,7,8-tetrahydrobiopterin + dioxygen => 3-hydroxy-L-phenylalanine + a 4a-hydroxytetrahydrobiopterin

Names: phenylalanine 3-monooxygenase
EC numbers: 1.14.16.7 (phenylalanine 3-monooxygenase)
Source identifiers: MetaCyc RXN-13555
MetaNetX MNXR140332
